Participants:
- a 1,2-diacyl-sn-glycero-3-phosphoethanolamine [1,2-diacyl-sn-glycero-3-phosphoethanolamine zwitterion]: CHEBI:64612; formula C7H12NO8PR2, charge 0; SMILES [1*]C(=O)OC[C@H](COP(=O)([O-])OCC[NH3+])OC([2*])=O
- a 1,2-diacyl-sn-glycero-3-phosphocholine [1,2-diacyl-sn-glycero-3-phosphocholine]: CHEBI:57643; formula C10H18NO8PR2, charge 0; SMILES [1*]C(=O)OC[C@H](COP(=O)([O-])OCC[N+](C)(C)C)OC([2*])=O
- an N-acyl-1,2-diacyl-sn-glycero-3-phosphoethanolamine [N-acylphosphatidylethanolamine(1−)]: CHEBI:62537; formula C8H10NO9PR3, charge -1; SMILES *C(=O)NCCOP(=O)([O-])OC[C@@H](COC([1*])=O)OC([2*])=O
- a 2-acyl-sn-glycero-3-phosphocholine [2-acyl-sn-glycero-3-phosphocholine]: CHEBI:57875; formula C9H19NO7PR, charge 0; SMILES [1*]C(=O)O[C@H](CO)COP(=O)([O-])OCC[N+](C)(C)C
- H(+) [hydron]: CHEBI:15378; formula H, charge 1; SMILES [H+]
Reaction SMILES (left to right): [1*]C(=O)OC[C@H](COP(=O)([O-])OCC[NH3+])OC([2*])=O.[1*]C(=O)OC[C@]([H])(COP(=O)([O-])OCC[N+](C)(C)C)OC([2*])=O>>*C(=O)NCCOP(=O)([O-])OC[C@@H](COC([1*])=O)OC([2*])=O.[1*]C(=O)O[C@H](CO)COP(=O)([O-])OCC[N+](C)(C)C.[H+]
Status: approved, chemically balanced.

Enzymes curated in Swiss-Prot (6 proteins, 3 organisms):
- Homo sapiens (Human): PLA2G4E, Cytosolic phospholipase A2 epsilon (Q3MJ16; physiological direction left-to-right; experimental; PMID:29447909, PMID:30517655); PLAAT5, Phospholipase A and acyltransferase 5 (Q96KN8; physiological direction left-to-right; experimental; PMID:19000777); PLAAT2, Phospholipase A and acyltransferase 2 (Q9NWW9; physiological direction left-to-right; experimental; PMID:19615464)
- Mus musculus (Mouse): Pla2g4e, Cytosolic phospholipase A2 epsilon (Q50L42; physiological direction left-to-right; experimental; PMID:27399000); Plaat5, Phospholipase A and acyltransferase 5 (Q9CPX5; physiological direction left-to-right; experimental; PMID:19000777)
- Rattus norvegicus (Rat): Plaat5, Phospholipase A and acyltransferase 5 (Q4KLN5; physiological direction left-to-right; by similarity)

Literature: PMID:19615464

These participants make up RHEA:45188: a 1,2-diacyl-sn-glycero-3-phosphoethanolamine + a 1,2-diacyl-sn-glycero-3-phosphocholine = an N-acyl-1,2-diacyl-sn-glycero-3-phosphoethanolamine + a 2-acyl-sn-glycero-3-phosphocholine + H(+)
Specific form of: a 1,2-diacyl-sn-glycero-3-phosphoethanolamine + a 1,2-diacyl-sn-glycero-3-phosphocholine = an N-acyl-1,2-diacyl-sn-glycero-3-phosphoethanolamine + a monoacyl-sn-glycero-3-phosphocholine + H(+) (RHEA:44656)
General form of 3 reaction(s):
- 1,2-di-(9Z-octadecenoyl)-sn-glycero-3-phosphoethanolamine + 1,2-dihexadecanoyl-sn-glycero-3-phosphocholine = N-hexadecanoyl-1,2-di-(9Z-octadecenoyl)-sn-glycero-3-phosphoethanolamine + 2-hexadecanoyl-sn-glycero-3-phosphocholine + H(+) (RHEA:45172)
- 1,2-diheptadecanoyl-sn-glycero-3-phosphoethanolamine + 1-(9Z-octadecenoyl)-2-hexadecanoyl-sn-glycero-3-phosphocholine = 1,2-diheptadecanoyl-sn-glycero-3-phospho-N-(9Z-octadecenoyl)-ethanolamine + 2-hexadecanoyl-sn-glycero-3-phosphocholine + H(+) (RHEA:53528)
- 1-octadecanoyl-2-hexadecanoyl-sn-glycero-3-phosphocholine + 1,2-di-(9Z-octadecenoyl)-sn-glycero-3-phosphoethanolamine = N-octadecanoyl-1,2-di-(9Z-octadecenoyl)-sn-glycero-3-phosphoethanolamine + 2-hexadecanoyl-sn-glycero-3-phosphocholine + H(+) (RHEA:55248)
